Challenges in Paragangliomas and Pheochromocytomas: from Histology to Molecular Immunohistochemistry
Challenges in Paragangliomas and Pheochromocytomas: from Histology to Molecular Immunohistochemistry. C. Christofer Juhlin. Endocr Pathol. 2021;32(2):228-244. PMC8116282, F6

Hypoxia-inducible factor (HIF) pathway regulation in normal states and in PPGL development. In the normal state (left), HIF signaling is impaired by the PHD enzyme class mediated hydroxylation of HIF-α, in turn marking the latter protein for proteolysis via the actions of the von Hippel Lindau (VHL) tumor suppressor protein. If oxygen levels are reduced, HIF-α escapes hydroxylation and degradation, and initiates intra-nuclear target transcriptome programs, including those associated to angiogenesis. In PPGLs (right), activating EPAS1 (encoding HIF-2α) mutations (green star), inactivating VHL, PHD1/EGLN2 and PHD2/EGLN1 mutations (red stars) as well as aberrant TCA cycle regulation leading to inhibition of PHDs are main genetic events activating the HIF signaling cascade—even at normal oxygen levels

Text mining of the figure suggests these Homo sapiens genes: VHL, HIF1A, EPAS1, HIF3A, ARNT, ARNT2, BMAL1, MIA3
